Organism: Plasmodium falciparum 3D7
Source: Malaria Parasite Metabolic Pathways (MPMP)

Roles in the map and the genes that fill them:
- PF3D7_0929400: high molecular weight rhoptry protein 2
- PF3D7_1246200: actin I
- PF3D7_0302500
- PF3D7_1471100: exported protein 2
- PF3D7_0102500: erythrocyte binding antigen-181
- PF3D7_0905400
- PF3D7_0619400: cell division cycle protein 48 homologue, putative
- PF3D7_0501300
- PF3D7_0409600: replication protein A1, large subunit
- PF3D7_0818900: PfHsp70-1
- PF3D7_1357000: elongation factor 1-alpha
- PF3D7_1116800
- PF3D7_0501600
- PF3D7_0220800
- PF3D7_0501000: Plasmodium exported protein, unknown function
- PF3D7_1462800: glyceraldehyde-3-phosphate dehydrogenase
- PF3D7_1353200: membrane associated histidine-rich protein 2
- PF3D7_1325900: conserved Plasmodium protein, unknown function
- PF3D7_0102200: ring-infected erythrocyte surface antigen
- PF3D7_0608500: proteasome subunit alpha type-2, putative
- PF3D7_1470900: proteasome subunit beta type-2, putative
- PF3D7_0108000
- PF3D7_1328100: proteasome subunit beta type-7, putative
- PF3D7_1223100: cAMP-dependent protein kinase regulatory subunit
- PF3D7_1444500: eukaryotic initiation factor 2alpha kinase 1
- PF3D7_1122800: calcium-dependent protein kinase 6
- PF3D7_0724600: protein kinase, putative
- PF3D7_0823000: serine/threonine protein kinase vps15
- PF3D7_0615500: cdc2-related protein kinase 5
- PF3D7_0718100: exported serine/threonine protein kinase
- PF3D7_0628200: eukaryotic translation initiation factor 2-alpha kinase
- PF3D7_0311400
- PF3D7_0926300: protein kinase, putative
- PF3D7_0211700: tyrosine kinase-like protein, putative
- PF3D7_0826700: receptor for activated c kinase
- PF3D7_0704500: serine/threonine protein kinase, putative
- PF3D7_1441300: serine/threonine protein kinase, putative
- PF3D7_1477000

This is the pathway Proteins of erythrocyte-derived microvesicles

Category: Physiology > Protein Export
